Reaction: 1-5,8,11,14,17-eicosapentaenoyl-2-6,9,12-octadecatrienoyl-sn-glycerol-3-phosphate (MNXM1093579) + ethanolamine (MNXM218) = Phosphatidylethanolamine(20:5(5Z,8Z,11Z,14Z,17Z)/18:3(6Z,9Z,12Z)) (MNXM1093906) + H2O (WATER)
Not balanced or not checked.

The same reaction in each source database:
- BiGG: Ethanolamine + H+ + 1-5,8,11,14,17-eicosapentaenoyl-2-6,9,12-octadecatrienoyl-sn-glycerol-3-phosphate = H2O H2O + Phosphatidylethanolamine(20:5(5Z,8Z,11Z,14Z,17Z)/18:3(6Z,9Z,12Z))

Names: Phospholipase D (20:5(5Z,8Z,11Z,14Z,17Z)/18:3(6Z,9Z,12Z)) (phosphatidylethanolamine)

Source identifiers: BiGG PLDPE_EPA_GLNA_c
MetaNetX MNXR162195
